Pathway: glycolysis
Organism: Lactobacillus gasseri (strain ATCC 33323 / DSM 20243 / BCRC 14619 / CIP 102991 / JCM 1131 / KCTC 3163 / NCIMB 11718 / NCTC 13722 / AM63)

Class: Carbohydrate degradation

Sub-pathway: D-glyceraldehyde 3-phosphate and glycerone phosphate from D-glucose
Step 2 of 4: Glucose-6-phosphate isomerase, gene pgi (LGAS_1256), UniProt Q042K0, EC 5.3.1.9
  alpha-D-glucose 6-phosphate = beta-D-fructose 6-phosphate [RHEA:11816]
  Location: Cytoplasm
  Function: Catalyzes the reversible isomerization of glucose-6-phosphate to fructose-6-phosphate.
  Evidence for the pathway: by sequence model
Step 3 of 4: ATP-dependent 6-phosphofructokinase, gene pfkA (LGAS_0881), UniProt Q043V2, EC 2.7.1.11
  beta-D-fructose 6-phosphate + ATP = beta-D-fructose 1,6-bisphosphate + ADP + H(+) [RHEA:16109]
  Cofactors: Mg(2+)
  Regulation: Allosterically activated by ADP and other diphosphonucleosides, and allosterically inhibited by phosphoenolpyruvate.
  Location: Cytoplasm
  Function: Catalyzes the phosphorylation of D-fructose 6-phosphate to fructose 1,6-bisphosphate by ATP, the first committing step of glycolysis.
  Evidence for the pathway: by sequence model

Sub-pathway: D-glyceraldehyde 3-phosphate from glycerone phosphate
Step 1 of 1: Triosephosphate isomerase, gene tpiA (LGAS_1306), UniProt Q042F3, EC 5.3.1.1
  D-glyceraldehyde 3-phosphate = dihydroxyacetone phosphate [RHEA:18585]
  Location: Cytoplasm
  Evidence for the pathway: by sequence model

Sub-pathway: pyruvate from D-glyceraldehyde 3-phosphate
Step 2 of 5: Phosphoglycerate kinase, gene pgk (LGAS_1307), UniProt Q042F2, EC 2.7.2.3
  (2R)-3-phosphoglycerate + ATP = (2R)-3-phospho-glyceroyl phosphate + ADP [RHEA:14801]
  Location: Cytoplasm
  Evidence for the pathway: by sequence model
Step 4 of 5: Enolase 1, gene eno1 (LGAS_0838), UniProt Q043Z5, EC 4.2.1.11
  (2R)-2-phosphoglycerate = phosphoenolpyruvate + H2O [RHEA:10164]
  Cofactors: Mg(2+)
  Location: Cytoplasm. Secreted. Cell surface
  Evidence for the pathway: by sequence model
Step 4 of 5: Enolase 2, gene eno2 (LGAS_1305), UniProt Q042F4, EC 4.2.1.11
  (2R)-2-phosphoglycerate = phosphoenolpyruvate + H2O [RHEA:10164]
  Cofactors: Mg(2+)
  Location: Cytoplasm. Secreted. Cell surface
  Evidence for the pathway: by sequence model
